RHEA:55328: 9-cis-retinol + hexadecanoyl-CoA = 9-cis-retinyl hexadecanoate + CoA

Participants:
- 9-cis-retinol: CHEBI:78272; formula C20H30O, charge 0; SMILES CC1=C(/C=C/C(C)=C\C=C\C(C)=C\CO)C(C)(C)CCC1
- hexadecanoyl-CoA [palmitoyl-CoA(4−)]: CHEBI:57379; formula C37H62N7O17P3S, charge -4; SMILES CCCCCCCCCCCCCCCC(=O)SCCNC(=O)CCNC(=O)[C@H](O)C(C)(C)COP(=O)([O-])OP(=O)([O-])OC[C@H]1O[C@@H](n2cnc3c(N)ncnc32)[C@H](O)[C@@H]1OP(=O)([O-])[O-]
- 9-cis-retinyl hexadecanoate: CHEBI:138725; formula C36H60O2, charge 0; SMILES CCCCCCCCCCCCCCCC(=O)OC/C=C(C)/C=C/C=C(C)\C=C\C1=C(C)CCCC1(C)C
- CoA [coenzyme A(4−)]: CHEBI:57287; formula C21H32N7O16P3S, charge -4; SMILES CC(C)(COP(=O)([O-])OP(=O)([O-])OC[C@H]1O[C@@H](n2cnc3c(N)ncnc32)[C@H](O)[C@@H]1OP(=O)([O-])[O-])[C@@H](O)C(=O)NCCC(=O)NCCS
Reaction SMILES (left to right): CC1=C(/C=C/C(C)=C\C=C\C(C)=C\CO)C(C)(C)CCC1.CCCCCCCCCCCCCCCC(=O)SCCNC(=O)CCNC(=O)[C@H](O)C(C)(C)COP(=O)([O-])OP(=O)([O-])OC[C@H]1O[C@@H](N2C=NC3=C2N=CN=C3N)[C@H](O)[C@@H]1OP(=O)([O-])[O-]>>CCCCCCCCCCCCCCCC(=O)OC/C=C(C)/C=C/C=C(C)\C=C\C1=C(C)CCCC1(C)C.CC(C)(COP(=O)([O-])OP(=O)([O-])OC[C@H]1O[C@@H](N2C=NC3=C2N=CN=C3N)[C@H](O)[C@@H]1OP(=O)([O-])[O-])[C@@H](O)C(=O)NCCC(=O)NCCS
Status: approved, chemically balanced.
Specific form of: 9-cis-retinol + a fatty acyl-CoA = 9-cis-retinyl ester + CoA (RHEA:78263)

Enzymes curated in Swiss-Prot (2 proteins, 2 organisms):
- Homo sapiens (Human): AWAT2, Acyl-CoA wax alcohol acyltransferase 2 (Q6E213; physiological direction left-to-right; experimental; PMID:24799687)
- Mus musculus (Mouse): Awat2, Acyl-CoA wax alcohol acyltransferase 2 (Q6E1M8; physiological direction left-to-right; by similarity)

Literature: PMID:24799687
